A KEGG ortholog group

Functional classification
  KEGG Orthology (KO) > Not Included in Pathway or Brite > Unclassified: metabolism > Enzymes with EC numbers
  Enzymes > 4. Lyases > 4.2  Carbon-oxygen lyases > 4.2.3  Acting on phosphates > 4.2.3.74  this ortholog

This ortholog is presilphiperfolanol synthase.
KEGG ortholog K22056
Symbol: BOT2
EC: 4.2.3.74

References
  Pinedo C et al. Sesquiterpene synthase from the botrydial biosynthetic gene cluster of the phytopathogen Botrytis cinerea. ACS Chem Biol 3:791-801 (2008) PMID:19035644
